Text mining of the figure suggests these Homo sapiens genes: IGF1, DEPTOR, TSC1, TSC2, RHEB, ULK1, EIF4E, IRS1

Caption: Model of mTOR signaling network in mammalian cells. It consists of two functionally different complexes known as mTORC1 and mTORC2. The mTORC1 pathway integrates inputs from at least three major cues, namely AAs, growth factors (such as IGF1 and insulin) and energy status, to regulate many major processes, including protein synthesis and autophagy. mTORC1 signaling is highly sensitive to AAs, which can be transported into cells through plasma membrane AATs, and then exert their regulatory roles. AA-dependent activation of mTORC1 requires small Rag GTPases. There are four Rag proteins that work in heterodimers. Rag A or B binds to Rag C or D. Upon growth factor stimulation, mTORC1 signaling is activated through the classical PI3K-PKB/Akt-TSC-Rheb pathway. Energy status is also sensed upstream of mTORC1. Low energy activates AMPK, which inhibits mTORC1 function by phosphorylating and activating TSC2 as well as phosphorylating Raptor. Arrows represent activation, whereas bars represent inhibition. mTOR: mammalian target of rapamycin; mTORC1: mTOR complex 1; IGF1: insulin-like growth factor 1; AAs: amino acids; AATs: AA transporters; PI3K: phosphatidylinositide 3-kinase; PKB/Akt: protein kinase B; TSC: tuberous sclerosis complex; Rheb: Ras homolog enriched in brain; Raptor: regulatory-associated protein of mTOR; AMPK: AMP-activated protein kinase.
Paper: Recent Advances in Understanding Amino Acid Sensing Mechanisms that Regulate mTORC1. Liufeng Zheng, et al. Int J Mol Sci. 2016 Oct;17(10):1636. PMC5085669, F1
Pathway figure: MTOR signaling network in mammalian cells
